# Zeteletinib
KEGG drug group DG03221

Class
Antineoplastic
DG01918  Tyrosine kinase inhibitor

Members
D12330  Zeteletinib (USAN)
D12331  Zeteletinib adipate (USAN)
